Reaction: L-lysine + carbamoyl phosphate = H(+) + L-homocitrulline + phosphate
Mass and charge balanced.

The same reaction in each source database:
- BiGG: H+ + Phosphate + Homocitrulline = Carbamoyl phosphate + L-Lysine
- KEGG: Carbamoyl phosphate + L-Lysine <=> Orthophosphate + L-Homocitrulline
- MetaCyc: L-lysine + carbamoyl phosphate = H+ + phosphate + L-homocitrulline
- Rhea: carbamoyl phosphate + L-lysine = L-homocitrulline + phosphate + H(+)
- SABIO-RK: L-Lysine + Carbamoyl phosphate = Phosphate + L-Homocitrulline
- ModelSEED: L-Lysine + Carbamoylphosphate = Phosphate + H+ + L-Homocitrulline
- VMH: L-lysine + Carbamoyl phosphate => h + hydrogenphosphate + Homocitrulline

Names: Formation of Homocitrulline; carbamoyl-phosphate:L-lysine carbamoyltransferase; Carbamoyl-phosphate:L-lysine carbamoyltransferase; R01396; lysine carbamoyltransferase; lysine transcarbamylase; ornithine carbamoyltransferase
EC numbers: 2.1.3.3 (ornithine carbamoyltransferase); 2.1.3.8 (lysine carbamoyltransferase)
Source identifiers: BiGG HMCRNc, KEGG R01396, MetaCyc LYSINE-CARBAMOYLTRANSFERASE-RXN, Rhea 17121, SABIO-RK 1590, ModelSEED rxn01017, VMH HMCRNc
MetaNetX MNXR189113
